Relations of Homo sapiens NEDD9 in Comparative Toxicogenomics Database, through Pathway Commons
Gene-to-gene relations here were derived automatically, often by joining two papers through a shared chemical. They need not mean that one gene acts on the other.

NEDD9 has its expression controlled by NOG [PMID 27188386]; PPARD [PMID 16197558]; TGFB1 [PMID 30165855]; TNF [PMID 23396138].
NEDD9 is affected by (-)-epigallocatechin 3-gallate [PMID 16084531]; 17beta-estradiol [PMID 16474171, 19619570, 22574217, 30165855, 31614463, 32145629]; 2,3,7,8-tetrachlorodibenzodioxine [PMID 11489354, 16619036, 19465110, 19619570, 19933214, 20106945 and 7 more]; 2,3-dimethoxynaphthalene-1,4-dione [PMID 19031421]; 3,4-dichloroaniline [PMID 24172598]; 3-methylcholanthrene [PMID 16619036]; 9-cis-retinoic acid [PMID 15982314]; Aflatoxin B2 alpha [PMID 30157460]; Aroclor 1254 [PMID 16934159]; BKM120 [PMID 36139627]; CH-223191 [PMID 29704546]; Enterolactone [PMID 19167446]; FR900359 [PMID 37730182]; GW 501516 [PMID 16197558]; N(alpha)-methyl-L-tryptophan [PMID 31054353]; N-acetyl-L-cysteine [PMID 16084531]; Resveratrol [PMID 19167446]; Rosiglitazone [PMID 25596134]; S-(1,2-dichlorovinyl)-L-cysteine [PMID 35811015]; Vanadium [PMID 19000753]; actinomycin D [PMID 16688769]; aflatoxin B1 [PMID 27153756, 33354967]; all-trans-4-oxoretinoic acid [PMID 15982314]; all-trans-retinoic acid [PMID 15982314, 16688769, 20488242, 21934132, 33167477]; amphotericin B [PMID 28534445].
NEDD9 is affected by benzene [PMID 20359517]; benzo[a]pyrene [PMID 17879257, 19770486, 20064835, 20106945, 21569818, 22316170 and 2 more]; benzo[a]pyrene diol epoxide I [PMID 20382639]; benzo[e]pyrene [PMID 30157460]; bisphenol A [PMID 16474171, 20170705, 29161229, 29275510, 30903817, 31601247 and 1 more]; butanal [PMID 26079696]; cadmium dichloride [PMID 22110744, 25596134, 26220685, 33770205]; caffeine [PMID 35688186]; chloroacetaldehyde [PMID 25596134]; cidofovir anhydrous [PMID 25596134]; cisplatin [PMID 25596134, 27392435, 27594783]; clodronic acid [PMID 25596134]; cobalt dichloride [PMID 19320972, 19376846, 24386269]; copper(II) sulfate [PMID 19549813]; coumestrol [PMID 19167446]; crocidolite asbestos [PMID 25351596, 25757056]; cyclosporin A [PMID 20106945, 25562108, 25596134, 27989131]; cylindrospermopsin [PMID 24921660]; dichloromethane [PMID 20359517]; dioxygen [PMID 25596134, 26516004]; disodium selenite [PMID 18175754]; diuron [PMID 24172598, 35967413]; divanadium pentaoxide [PMID 17459161]; dorsomorphin [PMID 27188386]; doxorubicin [PMID 29803840].
NEDD9 is affected by entinostat [PMID 26272509, 27188386]; ethylbenzene [PMID 20359517]; fenofibrate [PMID 25596134]; formaldehyde [PMID 23649840]; geldanamycin [PMID 26705709]; gemcitabine [PMID 17039268]; genistein [PMID 16474171]; ibuprofen [PMID 25596134]; ifosfamide [PMID 25596134]; indometacin [PMID 16984733]; isotretinoin [PMID 15982314]; leflunomide [PMID 28988120]; lipopolysaccharide [PMID 35811015]; methapyrilene [PMID 30157460]; methylisothiazolinone [PMID 31629900]; methylmercury chloride [PMID 23179753, 26272509, 27188386, 28001369]; nickel sulfate [PMID 22714537]; o-xylene [PMID 20359517]; perfluorooctanoic acid [PMID 25868421]; phenylmercury acetate [PMID 26272509, 27188386]; polychlorobiphenyl [PMID 16474171]; quercetin [PMID 21632981]; rotenone [PMID 28374803, 29955902]; silicon dioxide [PMID 25351596, 25895662]; sodium arsenite [PMID 16014739, 22714537, 34032870, 37682722].
NEDD9 is affected by sotorasib [PMID 36139627]; sunitinib [PMID 31533062]; tacedinaline [PMID 33770205]; temozolomide [PMID 31758290]; tetraphene [PMID 23396138]; toluene [PMID 20359517]; trametinib [PMID 36139627]; trichloroethene [PMID 20359517]; trichostatin A [PMID 24935251]; valproic acid [PMID 23179753, 24383497, 25979313, 28001369]; vorinostat [PMID 18769122, 27188386].